Organism: Saccharomyces cerevisiae S288C
Source: CYC2008 curated catalogue

Subunits:
- SEC11
- SPC1
- SPC2
- SPC3

Method: Co-purification
References: PMID 1846444

Complex: signal peptidase complex